GTSE1 (G-2 and S-phase expressed 1)
Signalling relations curated in SPIKE. Organism: Homo sapiens.

Upstream: TP53 activates (+) GTSE1 by transcription regulation [Monte 2000, PMID 10974554] [Monte 2003, PMID 12750368]
Downstream: GTSE1 inhibits (-) TP53 [Monte 2003, PMID 12750368]